Left side:
- 1-(9Z-octadecenoyl)-2-(8Z,11Z,14Z-eicosatrienoyl)-sn-glycero-3-phospho-1D-myo-inositol [1-oleoyl-2-(8Z,11Z,14Z-icosatrienoyl)-sn-glycero-3-phospho-1D-myo-inositol(1−)]: CHEBI:195488; formula C47H82O13P, charge -1; SMILES CCCCC/C=C\C/C=C\C/C=C\CCCCCCC(=O)O[C@H](COC(=O)CCCCCCC/C=C\CCCCCCCC)COP(=O)([O-])O[C@@H]1[C@H](O)[C@H](O)[C@@H](O)[C@H](O)[C@H]1O
- H2O [water]: CHEBI:15377; formula H2O, charge 0; SMILES O
Right side:
- 2-(8Z,11Z,14Z-eicosatrienoyl)-sn-glycero-3-phospho-1D-myo-inositol [2-(8Z,11Z,14Z-icosatrienoyl)-sn-glycero-3-phospho-1D-myo-inositol(1−)]: CHEBI:195489; formula C29H50O12P, charge -1; SMILES CCCCC/C=C\C/C=C\C/C=C\CCCCCCC(=O)O[C@H](CO)COP(=O)([O-])O[C@@H]1[C@H](O)[C@H](O)[C@@H](O)[C@H](O)[C@H]1O
- (9Z)-octadecenoate [oleate]: CHEBI:30823; formula C18H33O2, charge -1; SMILES CCCCCCCC/C=C\CCCCCCCC(=O)[O-]
- H(+) [hydron]: CHEBI:15378; formula H, charge 1; SMILES [H+]
Reaction SMILES (left to right): CCCCC/C=C\C/C=C\C/C=C\CCCCCCC(=O)O[C@H](COC(=O)CCCCCCC/C=C\CCCCCCCC)COP(=O)([O-])O[C@@H]1[C@H](O)[C@H](O)[C@@H](O)[C@H](O)[C@H]1O.[H]O[H]>>CCCCC/C=C\C/C=C\C/C=C\CCCCCCC(=O)O[C@H](CO)COP(=O)([O-])O[C@@H]1[C@H](O)[C@H](O)[C@@H](O)[C@H](O)[C@H]1O.CCCCCCCC/C=C\CCCCCCCC(=O)[O-].[H+]
Status: approved, chemically balanced.

Enzymes curated in Swiss-Prot (3 proteins, 3 organisms):
- Bos taurus (Bovine): DDHD1, Phospholipase DDHD1 (O46606; physiological direction left-to-right; by similarity)
- Homo sapiens (Human): DDHD1, Phospholipase DDHD1 (Q8NEL9; physiological direction left-to-right; curator inference; PMID:37189713)
- Mus musculus (Mouse): Ddhd1, Phospholipase DDHD1 (Q80YA3; physiological direction left-to-right; curator inference; PMID:37189713)

Literature: PMID:37189713

These participants make up RHEA:76983: 1-(9Z-octadecenoyl)-2-(8Z,11Z,14Z-eicosatrienoyl)-sn-glycero-3-phospho-1D-myo-inositol + H2O = 2-(8Z,11Z,14Z-eicosatrienoyl)-sn-glycero-3-phospho-1D-myo-inositol + (9Z)-octadecenoate + H(+)
Gene Ontology function: GO:0008970 glycerophospholipid phospholipase A1 activity
Specific form of: a 1,2-diacyl-sn-glycero-3-phospho-(1D-myo-inositol) + H2O = a 2-acyl-sn-glycero-3-phospho-D-myo-inositol + a fatty acid + H(+) (RHEA:35263)
